NFKB signaling pathway by active ingredients of goji berries
The Medicinal Species of the Lycium Genus (Goji Berries) in East Asia: A Review of Its Effect on Cell Signal Transduction Pathways. Chenyu Jiang, et al. Plants (Basel). 2024 Jun;13(11). PMC11174690, F2

Regulation of NF-κB signaling pathway by active ingredients of goji berries. Myd88: Myeloid differentiation factor 88, IKK: IkappaB kinase

Possible Homo sapiens genes, matched automatically to the figure's text: TLR1, TLR2, TLR3, TLR4, TLR5, TLR6, TLR7, TLR8, TLR9, TLR10, IL1A, IL1B, NOS2, ISYNA1, TNF, IL6, PTGS2, MTCO2P12, IKBKB, CD40, ARHGEF7, ASCC1, H3P40, IKBKG, MYD88, CHUK, NFKBIA, RELA, SYT1, GORASP1, WNK1, RPSA, LRP1, PTPRA, MVP
